lipopolysaccharide, Escherichia coli O111 B4
Danio rerio, Comparative Toxicogenomics Database, MeSH C440499

Effects on cell and tissue processes:
- Caffeine inhibits the reaction [lipopolysaccharide, Escherichia coli O111 B4 results in increased nitric oxide biosynthetic process], in Torso (PMID 26852703)
- lipopolysaccharide, Escherichia coli O111 B4 results in increased nitric oxide biosynthetic process, in Torso (PMID 26852703)
